Caption: The various steps in the MHC class II processing and presentation pathway that are known or postulated to be influenced by M. tuberculosis infection are illustrated. A) New synthesis of MHC class II molecules is blocked by TLR2 signaling due to mycobacterial products such as the 19-kDa lipoprotein. B) Intracellular trafficking of MHC class II is disrupted by the suppression of cathepsin S, which is due to induction of IL-10 by mycobacterial infection. C) Generation of peptide antigens for loading onto MHC class II in relevant endocytic compartments (MIIC) is also inhibited by several effects of mycobacterial infection, including inhibition of phagosome-lysosome fusion, neutralization of phagosomal pH by urease (UreC) and by blockade of recruitment of the vaculolar proton ATPase. D) A proposed inhibition of autophagy and autophagic vacuole formation also eliminates a potential source of antigenic peptides that can load MHC class II molecules. E) The reduction of peptide antigen availability and incomplete cleavage of MHC class II associated Ii resulting from cathepsin S suppression result in a reduced transport of stable peptide loaded MHC class II molecules to the APC surface.
Paper: Evasion and subversion of antigen presentation by Mycobacterium tuberculosis. Andres Baena, et al. Tissue Antigens. ;74(3):189-204. PMC2753606, F1
Pathway figure: Evasion and subversion of antigen presentation by Mycobacterium tuberculosis
